ERG1, squalene monooxygenase (Saccharomyces cerevisiae S288c)

Lipid-related gene in the LIPID MAPS Proteome Database (LMP007015). Gene ID 853086. UniProt P32476.

Synonyms: -
EC Number: 1.14.13.132
Catalytic Activity: Squalene + NADPH + O(2) = (3S)-2,3-epoxy-2,3- dihydrosqualene + NADP(+) + H(2)O.
Cofactor: Name=FAD; Xref=ChEBI:CHEBI:57692;
Enzyme Regulation: Inhibited by the allylamine antimycotic drugs.
Function: Catalyzes the first oxygenation step in sterol biosynthesis and is suggested to be one of the rate-limiting enzymes in this pathway.
Pathway: Terpene metabolism; lanosterol biosynthesis; lanosterol from farnesyl diphosphate: step 2/3.
Similarity: Belongs to the squalene monooxygenase family
Similarity: Belongs to the squalene monooxygenase family. {ECO:0000305}.
Subcellular Location: Microsome membrane; Multi-pass membrane protein. Endoplasmic reticulum membrane; Multi-pass membrane protein.
Subunit: Interacts with ERG28
Subunit: Interacts with ERG28. {ECO:0000269 PubMed:15995173}.
KEGG pathways: Biosynthesis of secondary metabolites; Metabolic pathways; Sesquiterpenoid and triterpenoid biosynthesis; Steroid biosynthesis
BioCyc pathways: epoxysqualene biosynthesis; superpathway of ergosterol biosynthesis; superpathway of ergosterol biosynthesis I
Reactome pathways: Activation of gene expression by SREBF (SREBP); Cholesterol biosynthesis; Metabolism; Metabolism of lipids and lipoproteins; Regulation of cholesterol biosynthesis by SREBP (SREBF)
GO function: drug binding (IMP); flavin adenine dinucleotide binding (IEA); squalene monooxygenase activity (IDA)
GO process: ergosterol biosynthetic process (IMP)
GO component: endoplasmic reticulum (IDA); integral component of membrane (IEA); lipid particle (IDA)
Domains: Aromatic-ring hydroxylase-like; Squalene_epoxidase